Pathway figure: Pathways for synthesis of linolenic acid products in tomato
Paper: A 13-lipoxygenase, TomloxC, is essential for synthesis of C5 flavour volatiles in tomato. Jiyuan Shen, et al. J Exp Bot. 2014 Feb;65(2):419-428. PMC3904703, F1
Possible Homo sapiens genes, matched automatically to the figure's text: ADH7, ADH5, ADH1C, ADH6, ADH4, ADHFE1, ADH1A, ADH1B, LOX

Caption: Pathways for synthesis of linolenic acid products in tomato. The pathway for synthesis of C5 volatiles is based on the proposed soybean pathway (). ADH, alcohol dehydrogenase; AOC, allene oxide cyclase; AOS, allene oxide synthase; HPL, hydroperoxide lyase; LOX, lipoxygenase; 13-HPOT, 13(S)-hydroperoxy-9(Z),11(E),15(Z)-octadecatrienoic acid.
